16 reactions in ModelSEED biochemistry, ordered through shared intermediates.

1. rxn00674 | Propanoate:CoA ligase (AMP-forming) | ATP + CoA + Propionate <=> PPi + AMP + Propionyl-CoA | EC 6.2.1.1, 6.2.1.17; dG'0 -0.1 +/- 0.0 kcal/mol (openTECR)
2. rxn20618 | PROPCOASYN-RXN.c | Propionyl-CoA + ETF-Oxidized <=> Acrylyl-CoA + ETF-Reduced | EC 1.3.8.-, 1.3.99.3
3. rxn02181 | 3-Hydroxypropionyl-CoA hydro-lyase | 3-Hydroxypropanoyl-CoA <=> H2O + Acrylyl-CoA | EC 4.2.1.116, 4.2.1.17; dG'0 0.7 +/- 0.5 kcal/mol (eQuilibrator)
4. rxn00912 | 5,10-Methylenetetrahydrofolate:3-methyl-2-oxobutanoate hydroxymethyltransferase | H2O + 3-Methyl-2-oxobutanoate + 5-10-Methylenetetrahydrofolate <=> Tetrahydrofolate + 2-Dehydropantoate | EC 2.1.2.11
5. rxn01790 | (R)-Pantoate:NADP+ 2-oxidoreductase | NADP + Pantoate <=> NADPH + H+ + 2-Dehydropantoate | EC 1.1.1.169; dG'0 3.9 +/- 0.0 kcal/mol (openTECR)
6. rxn02261 | R03158 | H2O + 3-Hydroxypropanoyl-CoA => CoA + H+ + Hydracrylic acid | EC 3.1.2.4
7. rxn01174 | 3-hydroxypropanoate:NAD+ oxidoreductase | NAD + Hydracrylic acid <=> NADH + H+ + 3-Oxopropanoate | EC 1.1.1.59; dG'0 2.8 +/- 0.0 kcal/mol (openTECR)
8. rxn00656 | L-Alanine:3-oxopropanoate aminotransferase | L-Alanine + 3-Oxopropanoate <=> Pyruvate + beta-Alanine | EC 2.6.1.18; dG'0 1.0 +/- 0.0 kcal/mol (openTECR)
9. rxn01791 | (R)-Pantoate:beta-alanine ligase (AMP-forming) | ATP + beta-Alanine + Pantoate <=> PPi + AMP + H+ + PAN | EC 6.3.2.1; dG'0 -10.1 +/- 0.3 kcal/mol (eQuilibrator)
10. rxn12510 | ATP:pantothenate 4'-phosphotransferase | ATP + PAN <=> ADP + H+ + 4-phosphopantothenate | EC 2.7.1.33
11. rxn12512 | (R)-4'-Phosphopantothenate:L-cysteine ligase | ATP + L-Cysteine + 4-phosphopantothenate => PPi + AMP + H+ + (R)-4'-Phosphopantothenoyl-L-cysteine | EC 6.3.2.5, 6.3.2.51
12. rxn02341 | N-[(R)-4'-Phosphopantothenoyl]-L-cysteine carboxy-lyase | H+ + (R)-4'-Phosphopantothenoyl-L-cysteine => CO2 + Phosphopantetheine | EC 4.1.1.36
13. rxn02175 | ATP:pantetheine-4'-phosphate adenylyltransferase | ATP + H+ + Phosphopantetheine <=> PPi + Dephospho-CoA | EC 2.7.7.3
14. rxn00100 | ATP:dephospho-CoA 3'-phosphotransferase | ATP + Dephospho-CoA <=> ADP + CoA + H+ | EC 2.7.1.24; dG'0 -0.3 +/- 0.0 kcal/mol (openTECR)
15. rxn42076 | type III pantothenate kinase | ADP + H+ => ATP + PAN | EC 2.7.1.33
16. rxn46788 | unnamed reaction | H2O + 3-Methyl-2-oxobutanoate + METHYLENE-THF-GLU-N <=> 2-Dehydropantoate + THF-GLU-N

The MetaCyc pathway above is superpathway of coenzyme A biosynthesis II (plants).
Classes: Coenzyme A Biosynthesis; Cofactor, Prosthetic Group, Electron Carrier, and Vitamin Biosynthesis
Contains: β-alanine biosynthesis II; coenzyme A biosynthesis II (eukaryotic); phosphopantothenate biosynthesis I; superpathway of coenzyme A biosynthesis III (mammals)